Reaction: H2O + 3-Methylbutanol-cysteinylglycine <-> Glycine + Felinine (SABIO-RK)
MetaNetX Reaction: MNXR131434

Felis silvestris catus: carboxylesterase (EC 3.1.1.1), CES5A (Q8I034). Source: A major urinary protein of the domestic cat regulates the production of felinine, a putative pheromone precursor (PMID 17052611).
  - 3-Methylbutanol-cysteinylglycine + H2O => Felinine + Glycine; tissue urine; rate law Michaelis-Menten; pH 7.2, 38 °C; concentration(3-Methylbutanol-cysteinylglycine) 0 to 0.04 M, concentration(unknown compound) 1.5 mg/ml, Km(3-Methylbutanol-cysteinylglycine) 0.0018 M, Vmax 5.5e-08 mol s^-1 g^-1